Organism: Azobacteroides pseudotrichonymphae genomovar. CFP2

Sub-pathway: 5-amino-1-(5-phospho-D-ribosyl)imidazole-4-carboxamide from 5-amino-1-(5-phospho-D-ribosyl)imidazole-4-carboxylate
Step 1 of 2: Phosphoribosylaminoimidazole-succinocarboxamide synthase, gene purC (CFPG_566), UniProt B6YRK7, EC 6.3.2.6
  5-amino-1-(5-phospho-D-ribosyl)imidazole-4-carboxylate + L-aspartate + ATP = (2S)-2-[5-amino-1-(5-phospho-beta-D-ribosyl)imidazole-4-carboxamido]succinate + ADP + phosphate + 2 H(+) [RHEA:22628]
  Evidence for the pathway: by sequence model

Pathway: IMP biosynthesis via de novo pathway (purine metabolism) in Azobacteroides pseudotrichonymphae genomovar. CFP2.
